MNXR137797: UDP-sugar hydrolase

Reaction: UMP (MNXM1104823) + Pseudomonas aeruginosa Lipid X (MNXM12798) = UDP-2-NH-(3OH-C12:0),3-O-(3OH-C10:0)glucosamine (MNXM9203) + H2O (WATER)
Not balanced or not checked.
Compounds:
- UMP (MNXM1104823; chebi:57865), C9H11N2O9P, charge -2, SMILES O=C1C=CN([C@@H]2O[C@H](COP(=O)([O-])[O-])[C@@H](O)[C@H]2O)C(=O)N1
- Pseudomonas aeruginosa Lipid X (MNXM12798; seedM:cpd17069)
- UDP-2-NH-(3OH-C12:0),3-O-(3OH-C10:0)glucosamine (MNXM9203; seedM:cpd17070)
- H2O (WATER; mnx:WATER), H2O, charge 0, SMILES [H]O[H]

The same reaction in each source database:
- ModelSEED rxn13884 (UDP-sugar hydrolase; PA_USHD): H2O + UDP-2-NH-(3OH-C12:0),3-O-(3OH-C10:0)glucosamine = 2 H+ + UMP + Pseudomonas aeruginosa Lipid X
